PPP1R3B (Homo sapiens): relations recorded in HumanCyc
Pathway Commons derived these pairs by rule from the database's reactions. Any PMIDs belong to those reactions, and may not test the pair.

PPP1R3B catalyses a step that precedes the step catalysed by GALNT1 [PMID 7592619, 8690719]; GALNT10; GALNT11; GALNT12; GALNT13; GALNT14; GALNT15; GALNT16; GALNT17; GALNT18; GALNT2; GALNT3; GALNT4; GALNT5; GALNT6; GALNT7; GALNT8; GALNT9; GALNTL6; OGT [PMID 2137449]; SELENOO [PMID 30270044].